MNXR185210: methylated-DNA--[protein]-cysteine S-methyltransferase

Reaction: a thymine in DNA (MNXM1101161) + S-methyl-L-cysteine residue (MNXM728745) = an O4-methylthymine in DNA (MNXM167063) + PROT-CYS (MNXM680837)
Mass and charge balanced.
Compounds:
- a thymine in DNA (MNXM1101161; metacycM:a-thymine-in-DNA), C10H12N2O11P2*2, charge -2, SMILES [*]OP(=O)([O-])OC[C@H]1O[C@@H](N2C=C(C)C(=O)NC2=O)C[C@@H]1OP(=O)([O-])O[*]
- S-methyl-L-cysteine residue (MNXM728745; chebi:82612), C4H7NOS*2, charge 0, SMILES [*]N[C@@H](CSC)C([*])=O
- an O4-methylthymine in DNA (MNXM167063; metacycM:CPD-19186), C11H14N2O11P2*2, charge -2, SMILES [*]OP(=O)([O-])OC[C@H]1O[C@@H](N2C=C(C)C(OC)=NC2=O)C[C@@H]1OP(=O)([O-])O[*]
- PROT-CYS (MNXM680837; seedM:cpd27814), C3H5NOS*2, charge 0, SMILES [*][NH2+][C@@H](C[S-])C([*])=O
EC numbers: 2.1.1.63 (methylated-DNA--[protein]-cysteine S-methyltransferase)

The same reaction in each source database:
- ModelSEED rxn43520: PROT-CYS + CPD-19186 = Protein-S-methyl-L-cysteine + a-thymine-in-DNA
